Protoheme biosynthesis in Escherichia coli (strain SMS-3-5 / SECEC)

Class: Porphyrin-containing compound metabolism

Sub-pathway: protoheme from protoporphyrin-IX
Step 1 of 1: Ferrochelatase, gene hemH (EcSMS35_0520), UniProt B1LJN3, EC 4.98.1.1
  heme b + 2 H(+) = protoporphyrin IX + Fe(2+) [RHEA:22584]
  Location: Cytoplasm
  Evidence for the pathway: by sequence model
